cynaropicrin
Homo sapiens, Comparative Toxicogenomics Database, MeSH C075687

Cynaropicrin results in increased expression of mRNA:
- CYP1A1, NFE2L2, NQO1 (PMID 25680693)

Cynaropicrin affects the localization of protein:
- AHR, NFE2L2 (PMID 25680693)

Interactions in context:
- AHR mutant form inhibits the reaction [cynaropicrin affects the localization of NFE2L2 protein] (PMID 25680693)
- AHR mutant form inhibits the reaction [cynaropicrin results in increased expression of CYP1A1 mRNA] (PMID 25680693)
- AHR mutant form inhibits the reaction [cynaropicrin results in increased expression of NFE2L2 mRNA] (PMID 25680693)
- AHR mutant form inhibits the reaction [cynaropicrin results in increased expression of NQO1 mRNA] (PMID 25680693)
- NFE2L2 mutant form inhibits the reaction [cynaropicrin results in increased expression of NQO1 mRNA] (PMID 25680693)

Effects on cell and tissue processes:
- cynaropicrin inhibits the reaction [Benzo(a)pyrene results in increased reactive oxygen species metabolic process], in Keratinocytes, Cells, Cultured (PMID 25680693)
- cynaropicrin inhibits the reaction [TNF protein results in increased reactive oxygen species metabolic process], in Keratinocytes, Cells, Cultured (PMID 25680693)
